Candidate Homo sapiens genes, from OCR of the figure and alias matching: TLR2, TLR9, TRAF6, MYD88, SOCS2, IRAK1, SOCS1, BTK, MAL, LTA, IRAK2, IRAK4, MKKS, TAB1, TAB2, TAB3
Candidate Mus musculus genes, from OCR of the figure and alias matching: Tlr4, Tlr2, Tlr9, Traf6, Ps, Myd88, Socs2, Irak1, Socs1, Btk, Mal, Lta, Irak2, Irak4, Mkks, Tab1, Tab2, Tab3

Caption: MAL structure, pathway and dependent immune responses during infections. (A) Protein structure of MAL, binding sites (above) and regulation sites (below). P, phosphorylation; Ub, ubiquitination; G, S-glutathionylation. (B) Among other receptors, MAL affects signals downstream of TLR-2, TLR-4, RAGE and IFNGR. When TLR-4 is activated by LPS, MAL is recruited by its PIP2 binding domain to TLR-4 rich regions of the plasma membrane. MAL then facilitates the recruitment of MyD88 and the formation of the myddosome, which is important for the activation of the NF-κB pathway, thus inducing inflammation. Signaling pathway activated downstream of RAGE can also induce NF-κB dependent inflammation. MAL induces the translocation of p65-NF-κB to the nucleus through AKT phosphorylation, independently from MyD88 signaling. Also, independently from MyD88, MAL can activate CREB via p38-MAPK and Mitogen-activated protein kinase kinase (MKK) signaling pathways. Another pathway involving MAL is downstream IFNGR, which leads to phosphorylation of p38-MAPK. AGEs, Advanced Glycation End products; DD, Death Domain; P, Phosphate group; LP, Lipopeptide. (C) The Herpes simplex virus (HSV) infection model was used to confirm MAL signaling from endosomes. TLRs found at the cell surface signal from a PIP2-rich subdomain, and MAL is recruited to that location via interactions with PIP2. TLRs found on endosomes (TLR-9) signal from a domain rich in PI3P. These lipids direct MAL to endosomes to promote TLR-9 signaling after viral DNA recognition. Brucella infection: Brucella interferes with immune responses by producing TcpB, which targets MAL to inhibit NF-κB activation. TcpB also targets CLIP70 inducing MAL ubiquitination and degradation by the proteasome. Staphylococcus infection: Lipoteichoic acid (LTA), a toxin produced by Staphylococcus bacteria, is recognized by TLR-2. TLR-2 activation induces MAL signaling to eliminate the toxin/bacteria. LTA is also recognized by antibodies (aLTA Ab), which are recognized by CD32 (Fcγ receptor II). In patients carrying the R121W mutation in MAL, adaptive immunity can compensate for defects in MAL function. Mycobacterium infection: Killing M. tuberculosis requires activation of TLR-2- and IFNGR-dependent signaling pathways within phagocytes to induce phagosome maturation and autophagy.
Paper: Paradoxical Roles of the MAL/Tirap Adaptor in Pathologies. Imène Belhaouane, et al. Front Immunol. 2020;11:569127. PMC7544743, F1
Pathway figure: MAL structure, pathway and dependent immune responses during infections
